Proposed model for an auto-regulatory feedback loop between the miR-17-92 cluster and the Wnt/Beta-catenin/LEF1 signaling pathway
The Wnt/β-Catenin/LEF1 Pathway Promotes Cell Proliferation at Least in Part Through Direct Upregulation of miR-17-92 Cluster. Fang Mu, et al. Front Genet. 2019;10:525. PMC6549003, F6

Proposed model for an auto-regulatory feedback loop between the miR-17-92 cluster and the Wnt/β-catenin/LEF1 signaling pathway. The Wnt/β-catenin/LEF1 pathway activates the miR-17-92 cluster expression by two mechanisms. In one mechanism, LEF1 directly binds to the LEF1 binding element (TBE) in the MIR17HG promoter and activates the transcription of MIR17HG. In the other mechanism, the Wnt downstream targets, including c-MYC and cyclin D1, bind to the MIR17HG promoter and activate the transcription of MIR17HG. The miR-17-92 cluster, in turn, modulates Wnt/β-catenin/LEF1 signaling activity by several mechanisms. The miR-17-92 cluster can target agonists (FRZB and RP6) and antagonists (FZD6 and HIPK1) of the Wnt/β-catenin signaling pathway. Moreover, the miR-17-92 cluster can modulate Wnt/β-catenin/LEF1 signaling activity by targeting transcription factor E2F1. E2F1 transcriptionally activates β-catenin-interacting protein 1 gene (CTNNBIP1) leading to the inhibition of β-catenin activity, and furthermore, E2F1 can induce axin2 expression and causes β-catenin degradation. TBE: TCF/LEF binding element; MBE: c-MYC proto-oncogene (MYC) binding element.

Possible Homo sapiens genes, matched automatically to the figure's text: FRZB, FZD4, APC, CTNNB1, E2F1, LEF1
